Reaction: 12-ethyl-8-isobutylbacteriochlorophyllide e (MNXM1100683) + 2 5'-deoxyadenosine (MNXM1103313) + 2 H(+) (MNXM1) + 2 L-methionine (MNXM738804) = 12-ethyl-8-isobutylbacteriochlorophyllide c (MNXM1100737) + 2 S-adenosyl-L-methionine (MNXM1363767) + H2O (WATER)
Mass and charge balanced.
Compounds:
- 12-ethyl-8-isobutylbacteriochlorophyllide e (MNXM1100683; seedM:cpd33746), C37H40MgN4O5, charge -1, SMILES CCC1=C2C=C3C(CC(C)C)=C(C=O)C4=CC5=C(C(C)O)C(C)=C6C(C)=C7[C@@H](C)[C@H](CCC(=O)[O-])C8=C9CC(=O)C1=C9N2[Mg](N56)(N78)~N43
- 5'-deoxyadenosine (MNXM1103313; chebi:17319), C10H13N5O3, charge 0, SMILES C[C@H]1O[C@@H](N2C=NC3=C2N=CN=C3N)[C@H](O)[C@@H]1O
- H(+) (MNXM1; mnx:PROTON), H, charge 1, SMILES [H+]
- L-methionine (MNXM738804; chebi:57844), C5H11NO2S, charge 0, SMILES CSCC[C@H]([NH3+])C(=O)[O-]
- 12-ethyl-8-isobutylbacteriochlorophyllide c (MNXM1100737; seedM:cpd34179), C37H42MgN4O4, charge -1, SMILES CCC1=C2C=C3C(CC(C)C)=C(C)C4=CC5=C([C@@H](C)O)C(C)=C6C(C)=C7[C@@H](C)[C@H](CCC(=O)[O-])C8=C9CC(=O)C1=C9N2[Mg](N56)(N78)~N43
- S-adenosyl-L-methionine (MNXM1363767; chebi:59789), C15H23N6O5S, charge 1, SMILES C[S+](CC[C@H]([NH3+])C(=O)[O-])C[C@H]1O[C@@H](N2C=NC3=C2N=CN=C3N)[C@H](O)[C@@H]1O
- H2O (WATER; mnx:WATER), H2O, charge 0, SMILES [H]O[H]

The same reaction in each source database:
- ModelSEED: H2O + 2 S-Adenosyl-L-methionine + 12-ethyl-8-isobutylbacteriochlorophyllide c = 2 L-Methionine + 2 H+ + 2 5'-Deoxyadenosine + 12-ethyl-8-isobutylbacteriochlorophyllide e

Names: bacteriochlorophyllide c C-7(1)-hydroxylase
EC numbers: 1.17.98.2 (bacteriochlorophyllide c C-7(1)-hydroxylase)
Source identifiers: ModelSEED rxn41030
MetaNetX MNXR183813
